Trace metals/ Other

Organism: Bacillus subtilis 168
Source: SubtiWiki functional category

Genes and their functions:
- czcO (BSU_26640): resistance to toxic metal ions
- yvgL (BSU_33380): unknown
   product: ABC transporter (binding protein)
   localization: cell membrane (according to UniProt)
- yvgM (BSU_33390): unknown
   product: ABC transporter (permease)
   localization: cell membrane (according to UniProt)

Parent categories: Cellular processes > Homeostasis > Trace metal homeostasis (Cu, Zn, Ni, Mn, Mo)
